Regulated entity: FANCD2
Type: protein
Organism: Homo sapiens
Identifier: Q9BXW9
Protein name: Fanconi anemia group D2 protein

Curated causal relations that act on it:
- MEN1 (Menin) up-regulates FANCD2 by binding.
  Evidence (PMID 12874027; Homo sapiens): Menin interacts with fancd2 / loss of menin expression in mouse embryonic fibroblasts leads to increased sensitivity to dna damage. Furthermore, menin is localized to chromatin and nuclear matrix, and the association with nuclear matrix is enhanced by gamma-irradiation. Together, these results suggest that menin plays a critical role in repair of dna damage in concert with fancd2.
- ATM (Serine-protein kinase ATM) up-regulates FANCD2 by phosphorylation at Ser222 (LPEILGDsQHADVGK), Ser1407 (KSQNSQEsTADESED), Ser1401 (LQGEEIKsQNSQEST), Ser1404 (EEIKSQNsQESTADE).
  Evidence (PMID 12086603; Homo sapiens): Atm phosphorylates fancd2 on serine 222 in vitro. This site is also phosphorylated in vivo in an atm-dependent manner following ir. Phosphorylation of fancd2 is required for activation of an s phase checkpoint. The atm-dependent phosphorylation of fancd2 on s222 and the fa pathway-dependent monoubiquitination of fancd2 on k561 are independent posttranslational modifications regulating discrete cellular signaling pathways.
  Evidence (PMID 12086603; Homo sapiens): These results suggest that s222 and either s1401, s1404, or s1408 are sites of atm-dependent phosphorylation in vitro.Phosphorylation Of fancd2 is required for activation of an s phase checkpoint
- ATR (Serine/threonine-protein kinase ATR) up-regulates FANCD2 by phosphorylation at Thr691 (YGLEEYDtQDGIAIN), Ser717 (KDGGPVTsQESGQKL).
  Evidence (PMID 16943440; Homo sapiens): In the present study, we identify two novel dna damage-inducible phosphorylation sites on fancd2, threonine 691 and serine 717. Atr phosphorylates fancd2 on these two sites, thereby promoting fancd2 monoubiquitination and enhancing cellular resistance to dna cross-linking agents
- CHEK1 (Serine/threonine-protein kinase Chk1) up-regulates the activity of FANCD2 by phosphorylation at Ser331 (KSKGRASsSGNQESS).
  Evidence (PMID 19861535; Homo sapiens, HeLa cell): In vitro and in vivo experiments show that phosphorylation of s331 is mediated by chk1, the s-phase checkpoint kinase implicated in the fanconi anemia dna repair pathway. phosphorylation at this site is dependent on chk1, signifying the importance of the s-phase checkpoint in the activation of fanconi anemia pathway.
  Evidence (PMID 19861535; Homo sapiens, Fanconi anemia disease specific cell type): In this study, we report a novel phosphorylation site serine 331 (S331) of FANCD2, the pivotal downstream player of the Fanconi anemia pathway. Phosphorylation of S331 is important for its DNA damage-inducible monoubiquitylation, resistance to DNA cross-linkers, and in vivo interaction with FANCD1/BRCA2. In vitro and in vivo experiments show that phosphorylation of S331 is mediated by CHK1,
- BRCA1 (Breast cancer type 1 susceptibility protein) up-regulates the activity of FANCD2 by ubiquitination; acting in BRCA1-BARD1 complex.
  Evidence (PMID 12485996; Homo sapiens, HCC-1937 cell): The major genetic evidence supporting ubiquitin ligase function for BRCA1 in vivo comes from studies on the FANCD2 protein. Whereas in wild‐type cells the FANCD2 protein co‐localizes with BRCA1 in nuclear foci and becomes monoubiquitylated in response to DNA damage, HCC1937 cells, which encode a mutated form of BRCA1, are largely defective for both monoubiquitylation of FANCD2 and foci formation
- BRCA1-BARD1 complex (complex: BRCA1, BARD1) up-regulates the activity of FANCD2 by ubiquitination.
  Evidence (PMID 12485996; Homo sapiens, HCC-1937 cell): The major genetic evidence supporting ubiquitin ligase function for BRCA1 in vivo comes from studies on the FANCD2 protein. Whereas in wild‐type cells the FANCD2 protein co‐localizes with BRCA1 in nuclear foci and becomes monoubiquitylated in response to DNA damage, HCC1937 cells, which encode a mutated form of BRCA1, are largely defective for both monoubiquitylation of FANCD2 and foci formation
- FANCL (E3 ubiquitin-protein ligase FANCL) up-regulates the activity of FANCD2 by ubiquitination; acting in Fanconi anemia core complex.
  Evidence (PMID 18985065): Phosphorylation of FANCD2 and Fanconi anemia core components (broken pink circles) affects the efficiency of, but is not essential for, ID ubiquitination by the FA core complex, together with E1 and UBE2T. Analogously, ubiquitination of FANCD2 (solid orange ovals) is essential for DNA repair, activating the ID complex for chromatin binding
  Evidence (PMID 17396147; Homo sapiens, HeLa cell): Thus, eight of the nine components of the FA core complex are FA proteins (FANC‐A, B, C, E, F, G, L, and M). Furthermore, two of the newly discovered FA proteins have enzymatic activities: FANCL is a ubiquitin ligase essential for FANCD2 monoubiquitination in vivo
- Fanconi anemia core complex (complex: FANCG, FANCA, FANCC, FAAP100, FANCM, FANCB, FAAP24, FANCE, FANCF, FANCL) up-regulates the activity of FANCD2 by ubiquitination.
  Evidence (PMID 18985065): Phosphorylation of FANCD2 and Fanconi anemia core components (broken pink circles) affects the efficiency of, but is not essential for, ID ubiquitination by the FA core complex, together with E1 and UBE2T. Analogously, ubiquitination of FANCD2 (solid orange ovals) is essential for DNA repair, activating the ID complex for chromatin binding
  Evidence (PMID 17396147; Homo sapiens): Thus, eight of the nine components of the FA core complex are FA proteins (FANC‐A, B, C, E, F, G, L, and M). Furthermore, two of the newly discovered FA proteins have enzymatic activities: FANCL is a ubiquitin ligase essential for FANCD2 monoubiquitination in vivo
- RAD18 (E3 ubiquitin-protein ligase RAD18) up-regulates the activity of FANCD2 by ubiquitination.
  Evidence (PMID 26871286; Homo sapiens): In summary, these findings suggest a model, where Rad18 promotes monoubiquitination of FANCD2, and associates with a functional complex involving Rad51, BRCA2, and FANCD2 in the repair of CPT induced stalled or collapsed forks. In this study we focused on the role of Rad18 mediated activation of FANCD2 and its functional relationship with BRCA2 and Rad51 proteins in repair of CPT induced lesions.
- USP1 (Ubiquitin carboxyl-terminal hydrolase 1) down-regulates the activity of FANCD2 by deubiquitination; target in Fanconi anemia ID complex.
  Evidence (PMID 18082604; Homo sapiens, HeLa cell): The deubiquitinating enzyme USP1 controls the cellular levels of the DNA damage response protein Ub-FANCD2 The level of monoubiquitinated FANCD2 protein increases in response to various types of DNA damage in mammalian cells
- CSNK2A1 (Casein kinase II subunit alpha) down-regulates the activity of FANCD2 by phosphorylation at Ser882 (DGSKTSSsDTLSEEK), Thr896 (KNSECDPtPSHRGQL), Ser891 (TLSEEKNsECDPTPS), Ser886 (TSSSDTLsEEKNSEC), Thr884 (SKTSSSDtLSEEKNS), Ser898 (SECDPTPsHRGQLNK).
  Evidence (PMID 31167143; Homo sapiens, HeLa cell): Here, we report a cluster of phosphosites on FANCD2 whose phosphorylation by CK2 inhibits both FANCD2 recruitment to ICLs and its monoubiquitination in vitro and in vivo. We have found that phosphorylated FANCD2 possesses reduced DNA binding activity, explaining the previous observations.